W 7
Sus scrofa, Comparative Toxicogenomics Database, MeSH C017967

Interactions in context:
- W 7 inhibits the reaction [Aldosterone results in increased activity of NFE2L2 protein] (PMID 24512358)
